Organism: Pectobacterium atrosepticum (strain SCRI 1043 / ATCC BAA-672) (Erwinia carotovora subsp. atroseptica)

Member: Gamma-aminobutyraldehyde dehydrogenase, gene patD (ECA1542), UniProt Q6D6Y7, EC 1.2.1.19, 1.2.1.-
  4-aminobutanal + NAD(+) + H2O => 4-aminobutanoate + NADH + 2 H(+) [RHEA:19105]
  5-aminopentanal + NAD(+) + H2O => 5-aminopentanoate + NADH + 2 H(+) [RHEA:61632]
  Evidence for the pathway: by sequence model

Pathway: Amino-acid degradation in Pectobacterium atrosepticum (strain SCRI 1043 / ATCC BAA-672) (Erwinia carotovora subsp. atroseptica).
